Pathway: phenylpropanoid biosynthesis
Organism: Eucalyptus botryoides (Southern mahogany) (Eucalyptus saligna subsp. botryoides)

Class: Aromatic compound metabolism

Member: Probable cinnamyl alcohol dehydrogenase, gene CAD1, UniProt P50746, EC 1.1.1.195
  (E)-cinnamaldehyde + NADPH + H(+) => (E)-cinnamyl alcohol + NADP(+) [RHEA:10392]
  (E)-coniferaldehyde + NADPH + H(+) => (E)-coniferol + NADP(+) [RHEA:22444]
  (E)-sinapaldehyde + NADPH + H(+) => (E)-sinapyl alcohol + NADP(+) [RHEA:45704]
  (E)-4-coumaraldehyde + NADPH + H(+) => (E)-4-coumaroyl alcohol + NADP(+) [RHEA:45724]
  (E)-caffeyl aldehyde + NADPH + H(+) => (E)-caffeyl alcohol + NADP(+) [RHEA:45728]
  Cofactors: Zn(2+)
  Evidence for the pathway: by similarity
